Reaction: 1,5-anhydro-D-fructose + 3,4-dinitrophenol = 3,4-Dinitrophenyl-alpha-D-glucopyranoside
Not balanced or not checked.
Compounds:
- 1,5-anhydro-D-fructose (MNXM1060; chebi:16715), C6H10O5, charge 0, SMILES O=C1CO[C@H](CO)[C@@H](O)[C@@H]1O
- 3,4-dinitrophenol (MNXM36070; chebi:39358), C6H4N2O5, charge 0, SMILES O=[N+]([O-])C1=CC=C(O)C=C1[N+](=O)[O-]
- 3,4-Dinitrophenyl-alpha-D-glucopyranoside (MNXM166087; sabiorkM:23000)

The same reaction in each source database:
- SABIO-RK: 3,4-Dinitrophenyl-alpha-D-glucopyranoside = 1,5-Anhydro-D-fructose + 3,4-Dinitrophenol

Names: exo-(1->4)-alpha-D-glucan lyase
EC numbers: 4.2.2.13 (exo-(1->4)-alpha-D-glucan lyase)
Source identifiers: SABIO-RK 7898
MetaNetX MNXR133535
